Pathway: iron-sulfur cluster biosynthesis
Organism: Salmonella paratyphi C (strain RKS4594)

Class: Cofactor biosynthesis

Member: Cysteine desulfurase IscS, gene iscS (SPC_1108), UniProt C0PYK7, EC 2.8.1.7
  (sulfur carrier)-H + L-cysteine = (sulfur carrier)-SH + L-alanine [RHEA:43892]
  Cofactors: pyridoxal 5'-phosphate
  Location: Cytoplasm
  Function: Master enzyme that delivers sulfur to a number of partners involved in Fe-S cluster assembly, tRNA modification or cofactor biosynthesis. Catalyzes the removal of elemental sulfur and selenium atoms from cysteine and selenocysteine to produce alanine. Functions as a sulfur delivery protein for Fe-S cluster synthesis onto IscU, an Fe-S scaffold assembly protein, as well as other S acceptor proteins. Also functions as a selenium delivery protein in the pathway for the biosynthesis of selenophosphate.
  Evidence for the pathway: by sequence model
